L-leucine,NADPH:oxygen oxidoreductase (N-hydroxylating, decarboxylating)
KEGG reaction R08664

Equation
L-Leucine + 2 Oxygen + 2 NADPH + 2 H+ <=> 3-Methylbutyraldehyde oxime + 3 H2O + 2 NADP+ + CO2

Compounds
- H2O (C00001, H2O)
- NADPH (C00005, C21H30N7O17P3)
- NADP+ (C00006, C21H29N7O17P3)
- Oxygen (C00007, O2)
- CO2 (C00011, CO2)
- H+ (C00080, H)
- L-Leucine (C00123, C6H13NO2)
- 3-Methylbutyraldehyde oxime (C17255, C5H11NO)

Substrate-product pairs
- NADPH / NADP+ (RC00001)
- L-Leucine / 3-Methylbutyraldehyde oxime (RC02295)

Pathways
- Glucosinolate biosynthesis (map00966)
- Biosynthesis of secondary metabolites (map01110)
- 2-Oxocarboxylic acid metabolism (map01210)

Enzymes
- (EC 1.14.13.-)

Comment
- multi-step reaction (similar to R10671, R00730+R04460+R07190)
